(Gal)1 (GlcA6Me)1 (LRha)1
KEGG glycan G08486

Properties:
  Mass: 516.5
  Composition: (Gal)1 (GlcA6Me)1 (LRha)1

Cross-references:
  CCSD:
  GlyTouCan: G48484KI
  JCGGDB: JCGG-STR014028
